colanic acid (Escherichia coli K12) biosynthesis

Organisms with evidence: Escherichia coli str. K-12 substr. MG1655, Xanthomonas campestris, Komagataeibacter xylinus
Source: MetaCyc

Steps:
1. UDP-α-D-glucose + di-trans,octa-cis-undecaprenyl phosphate => UMP + α-D-glucopyranosyl-diphosphoundecaprenol (EC 2.7.8.31; RXN-11791)
   enzyme: UDP-glucose:undecaprenyl-phosphate glucose-1-phosphate transferase [Escherichia coli], encoded by wcaJ (b2047); located in inner membrane (sensu Gram-negative Bacteria)
   enzyme: undecaprenyl-phosphate glucose phosphotransferase [Xanthomonas campestris], encoded by gumD (Q56770)
   enzyme: undecaprenyl-phosphate glucose phosphotransferase [Gluconacetobacter xylinus], encoded by aceA (Q44576)
2. α-D-glucopyranosyl-diphosphoundecaprenol + GDP-β-L-fucose => α-L-fucosyl-(1->3)-β-D-glucopyranosyl-diphosphoundecaprenol + GDP + H+ (EC 2.4.1.-; RXN0-7341)
   enzyme: fucosyltransferase [Escherichia coli], encoded by wcaI (b2050); located in cytosol
3. acetyl-CoA + α-L-fucosyl-(1->3)-β-D-glucopyranosyl-diphosphoundecaprenol => [2/3-O-acetyl-α-L-fucosyl]-(1->3)-β-D-glucopyranosyl-diphosphoundecaprenol + coenzyme A (EC 2.3.1.-; RXN0-7342)
   enzyme: α-L-fucosyl-(1->3)-β-D-glucopyranosyl-diphosphoundecaprenol O-acetyltransferase [Escherichia coli], encoded by wcaF (b2054); located in cytosol
4. GDP-β-L-fucose + [2/3-O-acetyl-α-L-fucosyl]-(1->3)-β-D-glucopyranosyl-diphosphoundecaprenol => α-L-fucosyl-(1->4)-[2/3-O-acetyl-α-L-fucosyl]-(1->3)-β-D-glucopyranosyl-diphosphoundecaprenol + GDP + H+ (EC 2.4.1.-; RXN0-7343)
   enzyme: fucosyltransferase [Escherichia coli], encoded by wcaE (b2055); located in cytosol
5. UDP-α-D-galactose + α-L-fucosyl-(1->4)-[2/3-O-acetyl-α-L-fucosyl]-(1->3)-β-D-glucopyranosyl-diphosphoundecaprenol => β-D-galactosyl-(1->3)-α-L-fucosyl-(1->4)-[2/3-O-acetyl-α-L-fucosyl]-(1->3)-β-D-glucopyranosyl-diphosphoundecaprenol + UDP + H+ (EC 2.4.1.-; RXN0-7344)
   enzyme: galactosyltransferase [Escherichia coli], encoded by wcaC (b2057); located in cytosol
6. acetyl-CoA + β-D-galactosyl-(1->3)-α-L-fucosyl-(1->4)-[2/3-O-acetyl-α-L-fucosyl]-(1->3)-β-D-glucopyranosyl-diphosphoundecaprenol => 2-O-acetyl-β-D-galactosyl-(1->3)-α-L-fucosyl-(1->4)-[2/3-O-acetyl-α-L-fucosyl]-(1->3)-β-D-glucopyranosyl-diphosphoundecaprenol + coenzyme A (EC 2.3.1.-; RXN0-7345)
   enzyme: galactosyl-(1->3)-L-fucosyl-(1->4)-O-acetyl-L-fucosyl-(1->3)-β-D-glucopyranosyl-diphosphoundecaprenol acetyltransferase [Escherichia coli], encoded by wcaB (b2058); located in cytosol
7. UDP-α-D-glucuronate + 2-O-acetyl-β-D-galactosyl-(1->3)-α-L-fucosyl-(1->4)-[2/3-O-acetyl-α-L-fucosyl]-(1->3)-β-D-glucopyranosyl-diphosphoundecaprenol => β-D-GlcA-(1→3)-2-O-Ac-α-D-Gal-(1→3)-α-L-Fuc-(1→4)-3-O-Ac-α-L-Fuc-(1→3)-α-D-Glc-PP-Und + UDP + H+ (EC 2.4.1.-; RXN-22216)
   enzyme: UDP-glucuronate:2-O-Ac-beta-D-Gal-(1->3)-alpha-L-Fuc-(1->4)-2/3-O-Ac-alpha-L-Fuc-(1->3)-beta-D-Glc-PP-Und beta-(1,3)-glucuronosyltranferase, gene not recorded
8. UDP-α-D-galactose + β-D-GlcA-(1→3)-2-O-Ac-α-D-Gal-(1→3)-α-L-Fuc-(1→4)-3-O-Ac-α-L-Fuc-(1→3)-α-D-Glc-PP-Und => α-D-Gal-(1→4)-β-D-GlcA-(1→3)-2-O-Ac-α-D-Gal-(1→3)-α-L-Fuc-(1→4)-3-O-Ac-α-L-Fuc-(1→3)-α-D-Glc-PP-Und + UDP + H+ (EC 2.4.1.-; RXN-22215)
   no enzyme is linked to this step in the database
9. phosphoenolpyruvate + α-D-Gal-(1→4)-β-D-GlcA-(1→3)-2-O-Ac-α-D-Gal-(1→3)-α-L-Fuc-(1→4)-3-O-Ac-α-L-Fuc-(1→3)-α-D-Glc-PP-Und => 4,6-pyr-α-D-Gal-(1→4)-β-D-GlcA-(1→3)-2-O-Ac-α-D-Gal-(1→3)-α-L-Fuc-(1→4)-3-O-Ac-α-L-Fuc-(1→3)-α-D-Glc-PP-Und + phosphate (EC 2.5.1.-; RXN-22214)
   enzyme: colanic acid pyruvoyl transferase, gene not recorded
10. 4,6-pyr-α-D-Gal-(1→4)-β-D-GlcA-(1→3)-2-O-Ac-α-D-Gal-(1→3)-α-L-Fuc-(1→4)-3-O-Ac-α-L-Fuc-(1→3)-α-D-Glc-PP-Und + H+ [out] => 4,6-pyr-α-D-Gal-(1→4)-β-D-GlcA-(1→3)-2-O-Ac-α-D-Gal-(1→3)-α-L-Fuc-(1→4)-3-O-Ac-α-L-Fuc-(1→3)-α-D-Glc-PP-Und [out] + H+ (RXN-22217)
   enzyme: colanic acid repeat unit flippase, gene not recorded
11. 2 4,6-pyr-α-D-Gal-(1→4)-β-D-GlcA-(1→3)-2-O-Ac-α-D-Gal-(1→3)-α-L-Fuc-(1→4)-3-O-Ac-α-L-Fuc-(1→3)-α-D-Glc-PP-Und => colanic acid (E. coli K-12) attached to lipid anchor + di-trans,octa-cis-undecaprenyl diphosphate + H+ (EC 2.4.99.-; RXN-22213)
   enzyme: colanic acid polymerase, gene not recorded

Genes (8): wcaJ, gumD, aceA, wcaI, wcaF, wcaE, wcaC, wcaB

Identifier: PWY-8243
Pathway class: Polysaccharide Biosynthesis
Linked pathways: UDP-α-D-glucuronate -> UDP-alpha-D-glucuronate biosynthesis (from UDP-glucose); UDP-α-D-galactose -> UDP-alpha-D-galactose biosynthesis; UDP-α-D-glucose -> UDP-alpha-D-glucose biosynthesis; GDP-β-L-fucose -> GDP-L-fucose biosynthesis I (from GDP-D-mannose)
Expected taxonomic range: Enterobacteriaceae
